MNXR150586: (2E,6E)-farnesyl-diphosphate diphosphate-lyase (cis-muuroladiene-forming)

Reaction: diphosphate (MNXM11) + cis-Muurola-3,5-diene (MNXM737406) = (2E,6E)-farnesyl diphosphate (MNXM1363833)
Mass and charge balanced.
Compounds:
- diphosphate (MNXM11; chebi:33019), HO7P2, charge -3, SMILES [H]OP(=O)([O-])OP(=O)([O-])[O-]
- cis-Muurola-3,5-diene (MNXM737406; keggC:C19753), C15H24, charge 0, SMILES CC1=CC[C@H]2C(=C1)[C@H](C(C)C)CC[C@@H]2C
- (2E,6E)-farnesyl diphosphate (MNXM1363833; chebi:175763), C15H25O7P2, charge -3, SMILES CC(C)=CCC/C(C)=C/CC/C(C)=C/COP(=O)([O-])OP(=O)([O-])[O-]
EC numbers: 4.2.3.67 (cis-muuroladiene synthase)

The same reaction in each source database:
- KEGG R09626 ((2E,6E)-farnesyl-diphosphate diphosphate-lyase (cis-muuroladiene-forming)): trans,trans-Farnesyl diphosphate <=> cis-Muurola-3,5-diene + Diphosphate
